8-demethyl-8-alpha-L-rhamnosyl tetracenomycin-C 2'-O-methyltransferase
Rhea reaction RHEA:41540

Enzyme classification: EC 2.1.1.305, 8-demethyl-8-alpha-L-rhamnosyl tetracenomycin-C 2'-O-methyltransferase
Equation: 8-demethyl-8-alpha-L-rhamnosyl-tetracenomycin C + S-adenosyl-L-methionine = 8-demethyl-8-(2-O-methyl-alpha-L-rhamnosyl)-tetracenomycin C + S-adenosyl-L-homocysteine + H(+)
Participants:
- 8-demethyl-8-alpha-L-rhamnosyl-tetracenomycin C [8-demethyl-8-(α-L-rhamnosyl)tetracenomycin C]: CHEBI:78283; formula C28H28O15, charge 0; SMILES COC(=O)c1c(O[C@@H]2O[C@@H](C)[C@H](O)[C@@H](O)[C@H]2O)cc2cc3c(c(O)c2c1C)C(=O)[C@]1(O)C(=O)C=C(OC)[C@@H](O)[C@]1(O)C3=O
- S-adenosyl-L-methionine [S-adenosyl-L-methionine zwitterion]: CHEBI:59789; formula C15H23N6O5S, charge 1; SMILES C[S+](CC[C@H]([NH3+])C(=O)[O-])C[C@H]1O[C@@H](n2cnc3c(N)ncnc32)[C@H](O)[C@@H]1O
- 8-demethyl-8-(2-O-methyl-alpha-L-rhamnosyl)-tetracenomycin C [8-demethyl-8-(2-O-methyl-α-L-rhamnosyl)tetracenomycin C]: CHEBI:78285; formula C29H30O15, charge 0; SMILES COC(=O)c1c(O[C@@H]2O[C@@H](C)[C@H](O)[C@@H](O)[C@H]2OC)cc2cc3c(c(O)c2c1C)C(=O)[C@]1(O)C(=O)C=C(OC)[C@@H](O)[C@]1(O)C3=O
- S-adenosyl-L-homocysteine [S-adenosyl-L-homocysteine zwitterion]: CHEBI:57856; formula C14H20N6O5S, charge 0; SMILES Nc1ncnc2c1ncn2[C@@H]1O[C@H](CSCC[C@H]([NH3+])C(=O)[O-])[C@@H](O)[C@H]1O
- H(+) [hydron]: CHEBI:15378; formula H, charge 1; SMILES [H+]
Reaction SMILES (left to right): COC(=O)C1=C(C)C2=C(O)/C3=C(/C=C/2C=C1O[C@@H]1O[C@@H](C)[C@H](O)[C@@H](O)[C@H]1O)C(=O)[C@@]1(O)[C@H](O)/C(OC)=C\C(=O)[C@@]1(O)C3=O.C[S+](CC[C@H]([NH3+])C(=O)[O-])C[C@H]1O[C@@H](N2C=NC3=C2N=CN=C3N)[C@H](O)[C@@H]1O>>COC(=O)C1=C(C)C2=C(O)/C3=C(/C=C/2C=C1O[C@@H]1O[C@@H](C)[C@H](O)[C@@H](O)[C@H]1OC)C(=O)[C@@]1(O)[C@H](O)/C(OC)=C\C(=O)[C@@]1(O)C3=O.NC1=NC=NC2=C1N=CN2[C@@H]1O[C@H](CSCC[C@H]([NH3+])C(=O)[O-])[C@@H](O)[C@H]1O.[H+]
Status: approved, chemically balanced.
Cross-references: MetaCyc RXN-15405

Enzymes curated in Swiss-Prot (1 proteins, 1 organisms):
- Streptomyces olivaceus: elmMI, 8-demethyl-8-alpha-L-rhamnosyl tetracenomycin-C 2'-O-methyltransferase (Q9AJU2; experimental; PMID:11376004)

Literature: PMID:11376004
